Relations of Homo sapiens IQGAP2 in PhosphoSitePlus, through Pathway Commons

IQGAP2 has its phosphorylation controlled by PRKACA [PMID 21460214, 21776420, 23312004, 24275569].